Failure in gamma-glutamyl carboxylation of  clotting factors II, VII, IX and X, Under carboxylation of clotting factors (e.g., des-gamma-carboxy prothrombin)
Key event 1131, AOP-Wiki

Level of organisation: Molecular
Component: process carboxylation reaction (MI:1139), object prothrombin (PR:000007299), action decreased
Component: process carboxylation reaction (MI:1139), object coagulation factor VII (mouse) (PR:P70375), action decreased
Component: process carboxylation reaction (MI:1139), object coagulation factor IX (mouse) (PR:P16294), action decreased
Component: process carboxylation reaction (MI:1139), object coagulation factor X (mouse) (PR:O88947), action decreased
Upstream events: Irreversible inhibition of hepatic VKOR by binding of AR at tyrosine 139, Failure to cycle vitamin K epoxide to vitamin K to form vitamin K hydroquinone
Downstream events: Hemostasis, Depletion from blood of fully functional carboxylated clotting factors

Part of:
- Anticoagulant rodenticide inhibition of vitamin K epoxide reductase resulting coagulopathy and hemorrhage (AOP 187, as key event)